DSCAML1 (Homo sapiens): relations recorded in Comparative Toxicogenomics Database
Pathway Commons computed the links between genes from records about chemicals. Many just mean that two genes share a chemical or a treatment in the cited papers.

DSCAML1 is affected by Aflatoxin B2 alpha [PMID 30157460]; CGP 52608 [PMID 28238834]; Silver [PMID 26551752]; aflatoxin B1 [PMID 28458013, 30157460]; aldehyde [PMID 25014914]; aristolochic acid A [PMID 33212167]; benzo[a]pyrene [PMID 21871943, 27901495, 30157460]; benzo[e]pyrene [PMID 30157460]; bis(2-ethylhexyl) phthalate [PMID 31163220]; bisphenol A [PMID 31601247, 31715268]; butanal [PMID 26079696]; cadmium atom [PMID 24376830]; fulvestrant [PMID 31601247]; hexamethylene diisocyanate [PMID 25445006]; methapyrilene [PMID 30157460]; pentanal [PMID 26079696]; propanal [PMID 26079696]; silicon dioxide [PMID 25895662]; triclosan [PMID 30510588]; tris(2-butoxyethyl) phosphate [PMID 29024780]; valproic acid [PMID 25979313, 29154799].
DSCAML1 is in a complex with RORA.